iLB1027_lipid: N-Glycan biosynthesis
Organism: Phaeodactylum tricornutum CCAP 1055/1
28 reactions and 22 genes.

- Farnesyl diphosphate + 8 Isopentenyl diphosphate => Dehydrodolichol diphosphate + 8 Diphosphate in the cytosol. Dehydrodolichyl diphosphate synthase, encoded by Phatr3_EG02348.
- Dehydrodolichol diphosphate + H2O => Dehydrodolichol phosphate + H+ + Phosphate in the cytosol. Dehydrodolichol diphosphate phosphatase (CHO), encoded by PHATRDRAFT_32083. MetaNetX MNXR97228.
- Dehydrodolichol phosphate + H2O => Dehydrodolichol + Phosphate in the cytosol. Dehydrodolichol phosphate phosphatase (CHO), encoded by PHATRDRAFT_32083. MetaNetX MNXR97231.
- Dehydrodolichol + H+ + Nicotinamide adenine dinucleotide phosphate - reduced => Dolichol C15H28O + Nicotinamide adenine dinucleotide phosphate in the cytosol. Dehydrodolichol reductase (CHO), no gene assigned. MetaNetX MNXR97234.
- CTP + Dolichol C15H28O => CDP + Dolichol phosphate C15H27O4P + H+ in the cytosol. Dolichol kinase (EC 2.7.1.108), encoded by PHATRDRAFT_48523. MetaNetX MNXR97706.
- Dolichol phosphate C15H27O4P + GDP-D-mannose => Dolichyl phosphate D mannose C21H38O9P + GDP in the cytosol. Dolichyl-phosphate beta-D-mannosyltransferase, encoded by DPM1. MetaNetX MNXR97728.
- Dolichyl phosphate D mannose C21H38O9P + (alpha-D-Mannosyl)4-beta-D-mannosyl-diacetylchitobiosyldiphosphodolichol => Dolichol phosphate C15H27O4P + H+ + (alpha-D-Mannosyl)5-beta-D-mannosyl-diacetylchitobiosyldiphosphodolichol in the cytosol. Dolichyl-phosphate-mannose-glycolipid alpha-mannosyltransferase (m5mpdol), encoded by PHATRDRAFT_10976.
- Dolichol phosphate C15H27O4P + UDP-N-acetyl-D-glucosamine => PP-Dol(-a1)GlcNAc + UMP in the cytosol. UDP-GlcNAc:dolichyl-phosphate N-acetylglucosaminephosphotransferase, encoded by PHATRDRAFT_9724.
- PP-Dol(-a1)GlcNAc + UDP-N-acetyl-D-glucosamine => PP-Dol(-a1)GlcNAc(4-b1)GlcNAc + H+ + UDP in the cytosol. UDP-GlcNAc:dolichyl-pyrophosphoryl-GlcNAc GlcNAc transferase, encoded by PHATRDRAFT_9427 and PHATRDRAFT_14444.
- PP-Dol(-a1)GlcNAc(4-b1)GlcNAc + GDP-D-mannose => GDP + H+ + Beta-D-Mannosyldiacetylchitobiosyldiphosphodolichol in the cytosol. Chitobiosyldiphosphodolichol beta-mannosyltransferase, encoded by PHATRDRAFT_14002.
- GDP-D-mannose + Beta-D-Mannosyldiacetylchitobiosyldiphosphodolichol => GDP + H+ + Alpha-D-mannosyl-beta-D-mannosyl-diacylchitobiosyldiphosphodolichol in the cytosol. Glycolipid 1,3-alpha-D-mannosyltransferase (CHO) (EC 2.4.1.132), encoded by PHATRDRAFT_22554. MetaNetX MNXR99780.
- GDP-D-mannose + Alpha-D-mannosyl-beta-D-mannosyl-diacylchitobiosyldiphosphodolichol => GDP + H+ + (alpha-D-mannosyl)2-beta-D-mannosyl-diacetylchitobiosyldiphosphodolichol in the cytosol. Glycolipid 1,6-alpha-D-mannosyltransferase (CHO), encoded by PHATRDRAFT_22554. MetaNetX MNXR99835.
- GDP-D-mannose + (alpha-D-mannosyl)2-beta-D-mannosyl-diacetylchitobiosyldiphosphodolichol => GDP + H+ + (alpha-D-mannosyl)3-beta-D-mannosyl-diacetylchitodiphosphodolichol in the cytosol. Glycolipid 1,2-alpha-D-mannosyltransferase (EC 2.4.1.131), encoded by PHATRDRAFT_54621. MetaNetX MNXR99770.
- GDP-D-mannose + (alpha-D-mannosyl)3-beta-D-mannosyl-diacetylchitodiphosphodolichol => GDP + H+ + (alpha-D-Mannosyl)4-beta-D-mannosyl-diacetylchitobiosyldiphosphodolichol in the cytosol. Glycolipid 1,2-alpha-D-mannosyltransferase (EC 2.4.1.131), encoded by PHATRDRAFT_54621. MetaNetX MNXR99774.
- Dolichol phosphate C15H27O4P + UDPglucose => Dolichyl beta-D-glucosyl phosphate + UDP in the cytosol. Dolichyl-phosphate beta-glucosyltransferase (EC 2.4.1.117), encoded by PHATRDRAFT_45980 or PHATRDRAFT_34317. MetaNetX MNXR143423.
- Dolichyl beta-D-glucosyl phosphate + (alpha-D-Mannosyl)8-beta-D-mannosyl-diacetylchitobiosyldiphosphodolichol => Dolichol phosphate C15H27O4P + Alpha-D-Glucosyl-(alpha-D-mannosyl)8-beta-D-mannosyl-diacetylchitobiosyldiphosphodolichol + H+ in the cytosol. Alpha-1,3-glucosyltransferase (g1m8mpdol), encoded by PHATRDRAFT_44117.
- Dolichyl beta-D-glucosyl phosphate + Alpha-D-Glucosyl-(alpha-D-mannosyl)8-beta-D-mannosyl-diacetylchitobiosyldiphosphodolichol => Dolichol phosphate C15H27O4P + (alpha-D-Glucosyl)2-(alpha-D-mannosyl)8-beta-D-mannosyl-diacetylchitobiosyldiphosphodolichol + H+ in the cytosol. Alpha-1,3-glucosyltransferase (g2m8mpdol), encoded by PHATRDRAFT_44905.
- Dolichyl beta-D-glucosyl phosphate + (alpha-D-Glucosyl)2-(alpha-D-mannosyl)8-beta-D-mannosyl-diacetylchitobiosyldiphosphodolichol => Dolichol phosphate C15H27O4P + (alpha-D-Glucosyl)3-(alpha-D-mannosyl)8-beta-D-mannosyl-diacetylchitobiosyldiphosphodolichol + H+ in the cytosol. Alpha-1,2-glucosyltransferase (g3m8masn), no gene assigned.
- Asn X Ser FSLASH Thr l + (alpha-D-Glucosyl)3-(alpha-D-mannosyl)8-beta-D-mannosyl-diacetylchitobiosyldiphosphodolichol => Dolichyl diphosphate + (alpha-D-Glucosyl)3-(alpha-D-mannosyl)8-beta-D-mannosyl-diacetylchitobiosyl-L-asparagine (protein) + H+ in the cytosol. Dolichyl-diphosphooligosaccharide-protein glycotransferase, encoded by PHATRDRAFT_55197 or PHATRDRAFT_55198.
- Dolichyl diphosphate + H2O => Dolichol phosphate C15H27O4P + H+ + Phosphate in the cytosol. Dolichyl-diphosphate phosphohydrolase (EC 3.6.1.43), encoded by PHATRDRAFT_32083. MetaNetX MNXR97694.
- (alpha-D-Glucosyl)3-(alpha-D-mannosyl)8-beta-D-mannosyl-diacetylchitobiosyl-L-asparagine (protein) + H2O => (alpha-D-Glucosyl)2-(alpha-D-mannosyl)8-beta-D-mannosyl-diacetylchitobiosyl-L-asparagine (protein) + D-Glucose in the cytosol. Mannosyl-oligosaccharide glucosidase (g3m8masn), no gene assigned.
- (alpha-D-Glucosyl)2-(alpha-D-mannosyl)8-beta-D-mannosyl-diacetylchitobiosyl-L-asparagine (protein) + H2O => (alpha-D-Glucosyl)-(alpha-D-mannosyl)8-beta-D-mannosyl-diacetylchitobiosyl-L-asparagine (protein) + D-Glucose in the cytosol. Glucan 1,3-alpha-glucosidase (g2m8masn), encoded by Phatr3_EG02351.
- (alpha-D-Glucosyl)-(alpha-D-mannosyl)8-beta-D-mannosyl-diacetylchitobiosyl-L-asparagine (protein) + H2O => D-Glucose + (alpha-D-mannosyl)8-beta-D-mannosyl-diacetylchitobiosyl-L-asparagine (protein) in the cytosol. Glucan 1,3-alpha-glucosidase (g1m8masn), encoded by Phatr3_EG02351.
- 4 H2O + (alpha-D-mannosyl)8-beta-D-mannosyl-diacetylchitobiosyl-L-asparagine (protein) => (alpha-D-mannosyl)4-beta-D-mannosyl-diacetylchitobiosyl-L-asparagine (protein) + 4 D-Mannose in the cytosol. Mannosyl-oligosaccharide 1,2-alpha-mannosidase (m4masn), encoded by Phatr3_EG02374.
- 2 H2O + (alpha-D-mannosyl)4-beta-D-mannosyl-diacetylchitobiosyl-L-asparagine (protein) => Asn(-b1)GlcNAc(4-b1)GlcNAc(4-b1)Man[(6-a1)Man](3-a1)Man + 2 D-Mannose in the cytosol. Mannosyl-oligosaccharide 1,3-1,6-alpha-mannosidase (m2masn), encoded by PHATRDRAFT_54844.
- Dolichyl phosphate D mannose C21H38O9P + (alpha-D-Mannosyl)5-beta-D-mannosyl-diacetylchitobiosyldiphosphodolichol => Dolichol phosphate C15H27O4P + H+ + (alpha-D-Mannosyl)6-beta-D-mannosyl-diacetylchitobiosyldiphosphodolichol in the cytosol. Alpha-1,2-mannosyltransferase (m6mpdol), encoded by PHATRDRAFT_44574.
- Dolichyl phosphate D mannose C21H38O9P + (alpha-D-Mannosyl)6-beta-D-mannosyl-diacetylchitobiosyldiphosphodolichol => Dolichol phosphate C15H27O4P + H+ + (alpha-D-Mannosyl)7-beta-D-mannosyl-diacetylchitobiosyldiphosphodolichol in the cytosol. Dolichyl-phosphate-mannose-glycolipid alpha-mannosyltransferase (m7mpdol), encoded by PHATRDRAFT_44425.
- Dolichyl phosphate D mannose C21H38O9P + (alpha-D-Mannosyl)7-beta-D-mannosyl-diacetylchitobiosyldiphosphodolichol => Dolichol phosphate C15H27O4P + H+ + (alpha-D-Mannosyl)8-beta-D-mannosyl-diacetylchitobiosyldiphosphodolichol in the cytosol. Alpha-1,2-mannosyltransferase (m8mpdol), encoded by PHATRDRAFT_44574.

Genes: DPM1, Phatr3_EG02351, PHATRDRAFT_9724, PHATRDRAFT_54621, PHATRDRAFT_10976, PHATRDRAFT_44574, PHATRDRAFT_44425, PHATRDRAFT_48523, PHATRDRAFT_32083, PHATRDRAFT_45980, PHATRDRAFT_34317, PHATRDRAFT_44117, PHATRDRAFT_44905, PHATRDRAFT_55197, PHATRDRAFT_55198, Phatr3_EG02374, PHATRDRAFT_54844, PHATRDRAFT_9427, PHATRDRAFT_14444, PHATRDRAFT_14002, PHATRDRAFT_22554, Phatr3_EG02348